HS2ST1 (Homo sapiens): relations recorded in Comparative Toxicogenomics Database
This database curates links between chemicals and genes. Its gene-to-gene pairs are inferred by rule, often only because both genes are linked to the same chemical, so the cited papers may not show a direct effect.

HS2ST1 is affected by (-)-demecolcine [PMID 23649840]; 2,3,7,8-tetrachlorodibenzodioxine [PMID 21570461, 22574217]; CGP 52608 [PMID 28238834]; N(alpha)-methyl-L-tryptophan [PMID 31054353]; Salinomycin [PMID 19682730]; Vincristine [PMID 23649840]; aflatoxin B1 [PMID 27153756]; all-trans-retinoic acid [PMID 33167477]; arachidonic acid [PMID 16704987]; aristolochic acid A [PMID 33212167]; benzo[a]pyrene [PMID 20064835, 20106945, 21632981, 22300585]; benzo[a]pyrene diol epoxide I [PMID 26238291]; carbamazepine [PMID 25979313]; cisplatin [PMID 21858171, 27392435]; copper(II) sulfate [PMID 19549813]; cyclosporin A [PMID 25562108]; doxorubicin [PMID 19073829, 29803840]; formaldehyde [PMID 23649840]; methylmercury chloride [PMID 28001369]; piroxicam [PMID 21858171]; quercetin [PMID 21632981]; rotenone [PMID 32937126, 33512557]; sunitinib [PMID 31533062]; triacsin C [PMID 16704987]; valproic acid [PMID 23179753, 25192806, 25979313, 29154799].
HS2ST1 is affected by zinc sulfate [PMID 12756304].
HS2ST1 is in a complex with RORA.